Pathway: coenzyme F420 biosynthesis
Organism: Methanococcus maripaludis (strain DSM 14266 / JCM 13030 / NBRC 101832 / S2 / LL)

Class: Cofactor biosynthesis

Member: Lactaldehyde dehydrogenase, gene MMP1487, UniProt Q6LX65, EC 1.2.1.22
  (S)-lactaldehyde + NAD(+) + H2O = (S)-lactate + NADH + 2 H(+) [RHEA:14277]
Member: 2-amino-5-formylamino-6-ribosylaminopyrimidin-4(3H)-one 5'-monophosphate deformylase, gene arfB (MMP1705), UniProt Q6LWK4, EC 3.5.1.102
  2-amino-5-formylamino-6-(5-phospho-D-ribosylamino)pyrimidin-4(3H)-one + H2O = 2,5-diamino-6-(1-D-ribosylamino)pyrimidin-4(3H)-one 5'-phosphate + formate + H(+) [RHEA:27282]
  Cofactors: Fe(2+), Zn(2+)
  Evidence for the pathway: by sequence model
Member: 2-phospho-L-lactate guanylyltransferase, gene cofC (MMP0117), UniProt Q6M101, EC 2.7.7.68
  (2S)-2-phospholactate + GTP + H(+) = (2S)-lactyl-2-diphospho-5'-guanosine + diphosphate [RHEA:63424]
  Evidence for the pathway: by sequence model
Member: 2-phospho-L-lactate transferase, gene cofD (MMP0404), UniProt Q6M067, EC 2.7.8.28
  (2S)-lactyl-2-diphospho-5'-guanosine + 7,8-didemethyl-8-hydroxy-5-deazariboflavin = oxidized coenzyme F420-0 + GMP + H(+) [RHEA:63444]
  Cofactors: Mg(2+)
  Evidence for the pathway: by sequence model
Member: Coenzyme F420:L-glutamate ligase, gene cofE (MMP0937), UniProt Q6LYQ1, EC 6.3.2.31, 6.3.2.34
  oxidized coenzyme F420-0 + GTP + L-glutamate = oxidized coenzyme F420-1 + GDP + phosphate + H(+) [RHEA:30555]
  oxidized coenzyme F420-1 + GTP + L-glutamate = oxidized coenzyme F420-2 + GDP + phosphate + H(+) [RHEA:30523]
  Cofactors: Mg(2+), Mn(2+), K(+)
  Evidence for the pathway: by sequence model
Member: Coenzyme gamma-F420-2:alpha-L-glutamate ligase, gene cofF (MMP0170), UniProt Q6M0U8, EC 6.3.2.32
  oxidized coenzyme F420-2 + L-glutamate + ATP = oxidized coenzyme alpha-F420-3 + ADP + phosphate + H(+) [RHEA:42332]
  Cofactors: Mn(2+)
  Function: Catalyzes the ATP-dependent addition of one alpha-linked L-glutamate molecule to coenzyme gamma-F420-2, producing coenzyme alpha-F420-3. Thus, caps the gamma-polyglutamate tail of coenzyme F420 with a terminal alpha-linked glutamate (By similarity).
Member: L-fuculose phosphate aldolase, gene fucA (MMP1187), UniProt Q6LY06, EC 4.1.2.17
  L-fuculose 1-phosphate = (S)-lactaldehyde + dihydroxyacetone phosphate [RHEA:12933]
  Cofactors: Zn(2+)
  Evidence for the pathway: by similarity
